Met
Organism: Mus musculus
Protein name: Hepatocyte growth factor receptor

Ligands in cell-cell communication lists:
1. Hgf (Hepatocyte growth factor): listed by Baccin 2020, CellChatDB v2, CellTalkDB, ConnectomeDB2025, LIANA mouse consensus, NicheNet v1, Skelly 2018; HGF signalling; secreted signaling; GrowthFactor; secreted ligand; curators' verdict: not expressed; PMID 28475121, 11735009, 15167892, 1655405, 1846706, 18495663, 19433454, 22689693
2. Sema4d (Semaphorin-4D): listed by Baccin 2020, Cain 2020, CellTalkDB, LIANA mouse consensus, NicheNet v1, Skelly 2018; membrane ligand; curators' verdict: incorrect; PMID 23203808, 22189792, 12198496
3. Sema5a (Semaphorin-5A): listed by Baccin 2020, Cain 2020, CellTalkDB, LIANA mouse consensus, NicheNet v1, Skelly 2018; membrane ligand; curators' verdict: incorrect; PMID 15218527
4. Dcn (Decorin): listed by Baccin 2020, Cain 2020, ConnectomeDB2025, LIANA mouse consensus, Skelly 2018; inferred from the human pair; ecm ligand; curators' verdict: correct; PMID 19433454, 26522384
5. Met (Hepatocyte growth factor receptor): listed by Cain 2020, Ding 2016, Yuzwa 2016
6. Adam10 (Disintegrin and metalloproteinase domain-containing protein 10): listed by LIANA mouse consensus
7. Adam17 (Disintegrin and metalloproteinase domain-containing protein 17): listed by LIANA mouse consensus
8. Anxa1 (Annexin A1): listed by NicheNet v1; predicted
9. Apob (Apolipoprotein B-100): listed by NicheNet v1; predicted
10. C1qa (Complement C1q subcomponent subunit A): listed by ConnectomeDB2025; inferred from the human pair; PMID 32894219
11. C1qb (Complement C1q subcomponent subunit B): listed by ConnectomeDB2025; inferred from the human pair; PMID 32894219
12. C1qc (Complement C1q subcomponent subunit C): listed by ConnectomeDB2025; inferred from the human pair; PMID 32894219
13. Cdh1 (Cadherin-1): listed by NicheNet v1; predicted
14. Ctsg (Cathepsin G): listed by Yuzwa 2016
15. Lrig1 (Leucine-rich repeats and immunoglobulin-like domains protein 1): listed by LIANA mouse consensus
16. Mst1 (Hepatocyte growth factor-like protein): listed by Yuzwa 2016
17. Plg (Plasminogen): listed by NicheNet v1; predicted
18. Plxnb2 (Plexin-B2): listed by NicheNet v1; predicted
19. Plxnb3 (Plexin-B3): listed by NicheNet v1; predicted
20. Ptprc (Receptor-type tyrosine-protein phosphatase C): listed by NicheNet v1; predicted
21. Ptprf (Receptor-type tyrosine-protein phosphatase F): listed by NicheNet v1; predicted
22. Timp3 (Metalloproteinase inhibitor 3): listed by LIANA mouse consensus